Pathway: butanoate metabolism
Organism: Burkholderia pseudomallei (strain 668)

Class: Lipid metabolism

Member: D-(-)-3-hydroxybutyrate oligomer hydrolase, gene BURPS668_3147, UniProt A3NCT8, EC 3.1.1.22
  (3R)-hydroxybutanoate dimer + H2O = 2 (R)-3-hydroxybutanoate + H(+) [RHEA:10172]
  Location: Secreted
  Evidence for the pathway: by sequence model
